USP14: innate immunity interactions
Curated in InnateDB. Organism: Homo sapiens.

Ubiquitination reaction involving USP14 and UBB (ubiquitination reaction). ubiquitinase assay, T cell, T-lymphocyte cell line, PMID 24816145